# PDE6C(dimer)-PDE6H(dimer) complex
Organism: Bos taurus
Source: CORUM 5.0

Subunits:
- PDE6C
- PDE6H